BioModels BIOMD0000001008: Scaramellini1997 - Two-receptor:One-transducer (2R1T) model for analysis of interactions between agonists

Publication: PMID 9253753
Annotated as: NCIT:C54708, NCIT:C16974

The two-receptor:one-transducerm odel (Leff, 1987) is here extended to analyze interactions between agonistsd isplaying E/[A] curves of different shapes, by incorporating slope factors into the separate and common parts of the transduction pathway. Interactions were modelled as the effect of one agonist, at fixed concentration, on the curve to the other. A variety of patterns of position and slope changes are predicted. These do not depend on the shape of the control curve, rather, they depend on the slope factors in the separate and common pathways. The following specific predictions are made: (1) when the common pathway is steep, curves undergo potentiation and flattening; (2) when the common pathway is flat, curves undergo right-shift and steepening; (3) when the common pathway is hyperbolic, curves undergo right-shift, with no slope change; (4) when the slope depends on the separate pathways, curves only undergo right-shift with no change in slope. The model provides a sound basis for classifying agonist interactions and for detecting additional, synergistic or antagonistic properties. This analysisin dicatest hat methodsb asedo n dose-additivity or independencea re less reliable for these purposes. The model provides a practical test, based on slope changes, to detect and quantify additional properties

Compartments: Cell (size 1) NCIT:C12508

Species
- Mediator_A1: initial 0.001; fixed; NCIT:C61426
- Mediator_A2: initial 0.0001; fixed; NCIT:C61426
- Agonist_1: initial 1e-14; CHEBI:48705
- Agonist_2: initial 1e-15; CHEBI:48705
- Effect: initial 9.55129; fixed; NCIT:C25492

Rules and equations
- Mediator_A1 = m1 * Agonist_1^n1 / (K1^n1 + Agonist_1^n1)
- Mediator_A2 = m2 * Agonist_2^n2 / (K2^n2 + Agonist_2^n2)
- M_tot = Mediator_A1 + Mediator_A2
- Effect = Em * M_tot^n3 / (K^n3 + M_tot^n3)

Parameters
m1 = 1e+06; K1 = 1e-05; n1 = 1; m2 = 1e+06; K2 = 1e-05; n2 = 1; Em = 100; K = 1; n3 = 0.33